Rpl5: innate immunity interactions
Curated in InnateDB. Organism: Mus musculus.

Eed interacts with Rpl5 (physical association). coimmunoprecipitation, stem cell, embryo, PMID 24457600; affinity chromatography technology, PMID 24457600